Pathway figure: Severity and duration of Hypoglycemia affect platelet-derived protein responses in Caucasians
Paper: The severity and duration of Hypoglycemia affect platelet-derived protein responses in Caucasians. Abu Saleh Md Moin, et al. Cardiovasc Diabetol. 2022;21:202. PMC9541052, F1
Text mining of the figure suggests these Homo sapiens genes: F11, TF, CD40LG, PF4, VWF, PLG

Caption: A schematic illustrating the pathways and proteins involved in the natural mechanism that prevents blood from clotting, the activated platelet response and the degradation of fibrin clots. Created with Biorender.com A.Natural anti-coagulation mechanism. In normal condition, nitric oxide (NO) and prostacyclin (PGI2) secreted from endothelial cells inhibit platelets, keeping them inactive and preventing them from binding to the endothelial lining. Platelet coagulation factors are also inactivated by antithrombin III (ATIII), a protein bound to endothelial cells by a glycose immune glycan (heparin sulfate) and activated protein C (APC) in association with protein S. ATIII cleaves circulating clotting factors (F-II, F-IX, F-X) and inactivates them. Protein C is activated by thrombin (F-II) bound to thrombomodulin (TM) in the endothelial cells. APCs cleaves circulating clotting factors (F-V, F-VIII) and inactivate themB.Platelet activation and aggregation. In response to damage to endothelial cells, circulating platelets migrate to the site of injury and bind to a protein, Von Willebrand factor (vWF), produced by endothelial cells through another platelet-surface protein glycoprotein 1b (GP1b) that activates the platelets. Activated platelets release granules containing adenosine di-phosphate (ADP) and thromboxane A2 (TXA2) which bind to their respective receptors expressed in platelets, allowing more platelets to migrate and form clusters at the site of injury, a process called ‘platelet aggregation’ through which ‘platelet-plaque’ is formed at the injury site. Platelet activation also allows the membrane translocation of CD40 ligand (CD40LG). The translocation of CD40LG seems to coincide with the release α-granule contents, including platelet-derived growth factor (PDGF), transforming growth factor beta (TGFβ) and platelet factor 4 (PF4). The surface-expressed CD40LG is cleaved and shed from the platelet surface in a time-dependent manner as sCD40LG. Platelet-endothelial interactions also promote progressive plaque, and this interaction is facilitated by rolling and adhering of activated platelets to the endothelial cell surface. Rolling of platelets to endothelial cells is mediated by platelet P-selectin glycoprotein ligand − 1 (PSGL-1) binding to endothelial cell P-selectinC. Fibrinolytic system. The final step of the blood homeostasis system involves the natural breakdown of the blood clot (platelet-fibrin plaque). Endothelial cells express a protein tissue plasminogen activator (TPA), which converts plasminogen to plasmin. Plasmin degrades the fibrin mesh in the platelet-fibrin plaque and releases fibrinogen and D-dimer. TPA is inhibited by an endothelial plasminogen activator inhibitor called plasminogen activator inhibitor-1 (PAI-1).D. Cascade pathways of blood coagulation system. The platelet surfaces in the platelet-fibrin clot (shown separately with broken, red-dotted lines) contain the phosphatidyl serine groups which are negatively charged. Coagulation factor XII, secreted from the liver, binds to the negatively charged surface and this contact triggers a conformational change in the XII zymogen, inducing autoactivation (contact activation). The activation leads the cascade pathway activation of XI, IX, VIII (intrinsic pathway). Tissue damage activates coagulation factors III and VII (extrinsic pathway) and, finally, both pathways activate factor X (common pathway) which leads to the conversion of prothrombin to thrombin. Thrombin converts fibrin polymer (insoluble) from fibrinogen monomers (soluble) and, with the help of XIII, fibrin finally forms a fibrin mesh to coagulate blood (with aggregated platelets at the site of injury)E. Comparison of % change of platelet activation-related proteins in type 2 diabetes. The table shows the % change of platelet activation-related proteins in response to mild and deep hypoglycemia in control subjects (C) and in subjects with type 2 diabetes (T2D). The upward red arrows indicate a % increase, and the downward blue arrow indicates a % decrease Hypo, hypoglycemia; 24 h-p-hypo, 24 h post-hypoglycemia; PF3, Platelet factor 3; C, control subjects; T2D, type 2 diabetes subjects
